RHEA:86339: (S,S)-3-(9Z-octadecenoyl)-sn-glycero-1-phospho-(2'-(9Z-octadecenoyl)-1'-sn-glycerol) = 3-(9Z-octadecenoyl)-sn-glycero-1-phospho-(3'-(9Z-octadecenoyl)-1'-sn-glycerol)

Participants:
- (S,S)-3-(9Z-octadecenoyl)-sn-glycero-1-phospho-(2'-(9Z-octadecenoyl)-1'-sn-glycerol) [3-oleoyl-sn-glycero-1-phospho-(2'-oleoyl-1'-sn-glycerol)(1−)]: CHEBI:235528; formula C42H78O10P, charge -1; SMILES CCCCCCCC/C=C\CCCCCCCC(=O)OC[C@H](O)COP(=O)([O-])OC[C@H](CO)OC(=O)CCCCCCC/C=C\CCCCCCCC
- 3-(9Z-octadecenoyl)-sn-glycero-1-phospho-(3'-(9Z-octadecenoyl)-1'-sn-glycerol) [(S,S)-bis-(3-oleoylglycero)-1-phosphate(1−)]: CHEBI:139150; formula C42H78O10P, charge -1; SMILES CCCCCCCC/C=C\CCCCCCCC(=O)OC[C@H](O)COP(=O)([O-])OC[C@@H](O)COC(=O)CCCCCCC/C=C\CCCCCCCC
Reaction SMILES (left to right): CCCCCCCC/C=C\CCCCCCCC(=O)OC[C@H](O)COP(=O)([O-])OC[C@H](CO)OC(=O)CCCCCCC/C=C\CCCCCCCC>>CCCCCCCC/C=C\CCCCCCCC(=O)OC[C@H](O)COP(=O)([O-])OC[C@@H](O)COC(=O)CCCCCCC/C=C\CCCCCCCC
Status: approved, chemically balanced.
Comment: This reaction can occur spontaneously

Literature: PMID:40164336
